NCSTN (Homo sapiens): relations recorded in INOH
These relations were computed from reaction records, so a cited paper may support only one of the underlying steps. Where INOH names a whole class, such as kinases, every member is listed, tested or not.

NCSTN is in a complex with APH1A [PMID 10206645, 12297508, 12740439, 12794186, 14681455, 15274632 and 5 more]; APH1B [PMID 10206645, 14681455, 15274632, 15286082, 26280335]; PSEN1 [PMID 12297508, 12740439, 12794186, 15274632, 15286082, 15890777 and 2 more]; PSEN2 [PMID 12297508, 15286082]; PSENEN [PMID 10206645, 12740439, 12794186, 14681455, 15274632, 15286082 and 4 more].